Biotin biosynthesis in Crocosphaera subtropica (strain ATCC 51142 / BH68) (Cyanothece sp. (strain ATCC 51142))

Class: Cofactor biosynthesis

Sub-pathway: biotin from 7,8-diaminononanoate
Step 1 of 2: ATP-dependent dethiobiotin synthetase BioD, gene bioD (cce_3516), UniProt B1WZW5, EC 6.3.3.3
  (7R,8S)-7,8-diammoniononanoate + CO2 + ATP = (4R,5S)-dethiobiotin + ADP + phosphate + 3 H(+) [RHEA:15805]
  (7R,8S)-8-amino-7-(carboxyamino)nonanoate + ATP = (4R,5S)-dethiobiotin + ADP + phosphate + H(+) [RHEA:63684]
  Cofactors: Mg(2+)
  Location: Cytoplasm
  Function: Catalyzes a mechanistically unusual reaction, the ATP-dependent insertion of CO2 between the N7 and N8 nitrogen atoms of 7,8-diaminopelargonic acid (DAPA, also called 7,8-diammoniononanoate) to form a ureido ring (By similarity). This cyanobacterium does not encode bioA (which catalyzes the formation of the precursor for this reaction in the cannonical pathway), instead it encodes bioU, which replaces bioA and also performs the first half of the cannonical BioD reaction. Thus in this organism BioD has a different substrate (By similarity).
  Evidence for the pathway: by sequence model
Step 2 of 2: Biotin synthase, gene bioB (cce_4350), UniProt B1WTI3, EC 2.8.1.6
  (4R,5S)-dethiobiotin + (sulfur carrier)-SH + 2 reduced [2Fe-2S]-[ferredoxin] + 2 S-adenosyl-L-methionine = (sulfur carrier)-H + biotin + 2 5'-deoxyadenosine + 2 L-methionine + 2 oxidized [2Fe-2S]-[ferredoxin] [RHEA:22060]
  Cofactors: [4Fe-4S] cluster, [2Fe-2S] cluster
  Function: Catalyzes the conversion of dethiobiotin (DTB) to biotin by the insertion of a sulfur atom into dethiobiotin via a radical-based mechanism.
  Evidence for the pathway: by sequence model
